Type: chemical
Organism: Homo sapiens

Curated causal relations that act on it:
LPCAT1 (Lysophosphatidylcholine acyltransferase 1) up-regulates the quantity of [this chemical] by chemical modification.
  Evidence (PMID 21498505; Homo sapiens): Plasma-derived fatty acids are esterified to acyl-CoA by acyl-CoA synthetases and transferred to lysophospholipids by acyl-CoA:lysophospholipid acyltransferases. We report the characterization of three lysophosphatidylcholine (lysoPC) acyltransferases (LPCATs), products of the AYTL1, -2, and -3 genes.

LPCAT2 (Lysophosphatidylcholine acyltransferase 2) up-regulates the quantity of [this chemical] by chemical modification.
  Evidence (PMID 21498505; Homo sapiens): Plasma-derived fatty acids are esterified to acyl-CoA by acyl-CoA synthetases and transferred to lysophospholipids by acyl-CoA:lysophospholipid acyltransferases. We report the characterization of three lysophosphatidylcholine (lysoPC) acyltransferases (LPCATs), products of the AYTL1, -2, and -3 genes.

LPCAT4 (Lysophospholipid acyltransferase LPCAT4) up-regulates the quantity of [this chemical] by chemical modification.
  Evidence (PMID 21498505; Homo sapiens): Plasma-derived fatty acids are esterified to acyl-CoA by acyl-CoA synthetases and transferred to lysophospholipids by acyl-CoA:lysophospholipid acyltransferases. We report the characterization of three lysophosphatidylcholine (lysoPC) acyltransferases (LPCATs), products of the AYTL1, -2, and -3 genes.

Regulated entity: 1,2-diacyl-sn-glycero-3-phosphocholine
Identifier: CHEBI:57643